Text mining of the figure suggests these Homo sapiens genes: EPHA2, PTEN, GRB2, PDK1, RAC1, TSC2, RICTOR, MTOR, TSC1, RHEB, ELK1

Paper: PMC3374974
Pathway figure: EphA Receptor Signaling – Complexity and Emerging Themes
